L-methionine biosynthesis via salvage pathway in Aedes aegypti (Yellowfever mosquito) (Culex aegypti)

Class: Amino-acid biosynthesis

Sub-pathway: S-methyl-5-thio-alpha-D-ribose 1-phosphate from S-methyl-5'-thioadenosine (phosphorylase route)
Step 1 of 1: S-methyl-5'-thioadenosine phosphorylase, gene AAEL012172, UniProt Q16MW6, EC 2.4.2.28
  S-methyl-5'-thioadenosine + phosphate => 5-(methylsulfanyl)-alpha-D-ribose 1-phosphate + adenine [RHEA:11852]
  Location: Cytoplasm. Nucleus
  Function: Catalyzes the phosphorolytic cleavage of S-methyl-5'-thioadenosine (MTA) to adenine and 5-methylthioribose1-phosphate. Involved in the breakdown of MTA, a major by-product of polyamine biosynthesis. Responsible for the first step in the methionine salvage pathway after MTA has been generated from S-adenosylmethionine. Has broad substrate specificity with 6-aminopurine nucleosides as preferred substrates.
  Evidence for the pathway: by sequence model

Sub-pathway: L-methionine from S-methyl-5-thio-alpha-D-ribose 1-phosphate
Step 1 of 6: Methylthioribose-1-phosphate isomerase, gene AAEL013828, UniProt Q16I17, EC 5.3.1.23
  5-(methylsulfanyl)-alpha-D-ribose 1-phosphate = 5-(methylsulfanyl)-D-ribulose 1-phosphate [RHEA:19989]
  Location: Cytoplasm. Nucleus
  Function: Catalyzes the interconversion of methylthioribose-1-phosphate (MTR-1-P) into methylthioribulose-1-phosphate (MTRu-1-P).
  Evidence for the pathway: by sequence model
Step 2 of 6: Probable methylthioribulose-1-phosphate dehydratase, gene AAEL011830, UniProt Q16NX0, EC 4.2.1.109
  5-(methylsulfanyl)-D-ribulose 1-phosphate = 5-methylsulfanyl-2,3-dioxopentyl phosphate + H2O [RHEA:15549]
  Cofactors: Zn(2+)
  Location: Cytoplasm
  Evidence for the pathway: by sequence model
Step 3 of 6: Enolase-phosphatase E1, gene AAEL000109, UniProt Q17Q32, EC 3.1.3.77
  5-methylsulfanyl-2,3-dioxopentyl phosphate + H2O = 1,2-dihydroxy-5-(methylsulfanyl)pent-1-en-3-one + phosphate [RHEA:21700]
  Cofactors: Mg(2+)
  Location: Cytoplasm. Nucleus
  Function: Bifunctional enzyme that catalyzes the enolization of 2,3-diketo-5-methylthiopentyl-1-phosphate (DK-MTP-1-P) into the intermediate 2-hydroxy-3-keto-5-methylthiopentenyl-1-phosphate (HK-MTPenyl-1-P), which is then dephosphorylated to form the acireductone 1,2-dihydroxy-3-keto-5-methylthiopentene (DHK-MTPene).
  Evidence for the pathway: by sequence model
Step 4 of 6: Enolase-phosphatase E1, gene AAEL000109, UniProt Q17Q32, EC 3.1.3.77
  5-methylsulfanyl-2,3-dioxopentyl phosphate + H2O = 1,2-dihydroxy-5-(methylsulfanyl)pent-1-en-3-one + phosphate [RHEA:21700]
  Cofactors: Mg(2+)
  Location: Cytoplasm. Nucleus
  Evidence for the pathway: by sequence model
